Mir7578 (MGI:MGI:5490891)
Organism: Mus musculus
Type: Gene Ontology causal activity model

Annotated activities:
- Mir7578 acts causally upstream of or within miRNA-mediated post-transcriptional gene silencing [mutant phenotype: PMID 23184950]
- Mir7578 acts causally upstream of or within negative regulation of inflammatory response [direct assay: PMID 23184950]
- Mir7578 acts causally upstream of or within positive regulation of mRNA catabolic process (input Egr1) [direct assay: PMID 23184950]
- Mir7578 acts causally upstream of or within miRNA-mediated post-transcriptional gene silencing (input Egr1) [direct assay: PMID 23184950]